FD-1
Type: synthetic organic

Targets:
1. GnRH1 receptor [GNRHR] (allosteric modulator, negative; pIC50 5.3; human; PMID 18344315)
2. GnRH1 receptor [GNRHR] (antagonist; pKi 8.3; human; PMID 18344315)